Organism: Homo sapiens

Receptors in cell-cell communication lists:
- HCAR2 (Hydroxycarboxylic acid receptor 2): listed by Pavlicev 2017

Ligand: BDH1
Protein name: D-beta-hydroxybutyrate dehydrogenase, mitochondrial